PLCG1 (phospholipase C, gamma 1)
Signalling relations curated in SPIKE. Organism: Homo sapiens.

Member of: PLC-gamma (family)
Upstream: PTPRJ inhibits (-) PLCG1 by dephosphorylation [Baker 2001, PMID 11259588]
Upstream: SYK activates (+) PLCG1 by phosphorylation [Fu 1998, PMID 9697839]
Upstream: PRKD1 activates (+) PLCG1 by phosphorylation [Sidorenko 1996, PMID 8885868]
Upstream: BTK activates (+) PLCG1 by phosphorylation [Humphries 2004, PMID 15184383]
Upstream: ITK activates (+) PLCG1 by phosphorylation [Humphries 2004, PMID 15184383]
Upstream: ABL1 inhibits (-) PLCG1 by phosphorylation [Colicelli 2010, PMID 20841568] [Plattner 2003, PMID 12652307]
Interacts with: ATXN3 [PMID 17474147]; CBL (IP) [PMID 9712732, 12803489, 16467851, 16713569]; DAP3 [PMID 17474147]; MTTP [PMID 17474147]; ERBB3 [PMID 16273093]; ISG20L2 [PMID 17474147]; KAT2B [PMID 17474147]; PDGFRB (IP) [PMID 16713569]; RHOU [PMID 15556869]; CDK5R1 [PMID 17474147]; VAV3 [PMID 11094073]; SEC24B [PMID 17474147]; CSMD2 [PMID 17474147]; LAT2 (IP) [PMID 16713569]; SUV39H2 [PMID 17474147]; TGOLN2 [PMID 17474147]; ALK (Y2H) [PMID 17145710]; FYN (IP) [PMID 16713569]; TDRD1 [PMID 17474147]; ERBB2 [PMID 16273093]; LCP2 [PMID 9341187]; PLD2 [PMID 12646582]; CHAF1A [PMID 17474147]; ABL2 [PMID 17474147]; SPEN [PMID 17474147]
Interacts with: GIT1 [PMID 14523024]; PARD3 [PMID 17474147]; FLNC [PMID 17474147]; FCGR2C [PMID 17474147]; LAT (IP) [PMID 10811803, 16467851, 16713569, 16938345]; PPFIA4 [PMID 17474147]; RAG1 [PMID 17474147]; PRKD1 [PMID 8885868]; SHANK2 [PMID 17474147]; F2RL2 [PMID 17474147]; ZP2 [PMID 17474147]; FANCA [PMID 17474147]; CD22 (Y2H) [PMID 8627166, 17145710]; VAV1 (IP) [PMID 16467851, 16713569]; NELFB [PMID 17474147]; ZAP70 [PMID 7629168]; FCGR2B [PMID 17474147]; WAS (IP) [PMID 16713569]; EFS [PMID 17474147]; SERPINC1 [PMID 17474147]; KHDRBS1 (IP) [PMID 9045636, 16713569]; AKAP2 [PMID 17474147]; DNM1 [PMID 15252117]; DAPP1 [PMID 10770799]; PDIA2 [PMID 17474147]
Interacts with: EPX [PMID 17474147]; TRAIP [PMID 17474147]; EGFR (IP) [PMID 7805859, 12648464, 16273093, 16713569]; FGFR1 [PMID 19665973]; DOK1 [PMID 11071635]; IL3RA [PMID 17474147]; DDX5 [PMID 7537265]; SHANK3 [PMID 17474147]; CAST [PMID 17474147]; FLNA [PMID 17474147]; BLNK [PMID 9697839]; BICRA [PMID 17474147]; RIN3 [PMID 17474147]; RPL13 [PMID 17474147]; EEF1A1 (IP) [PMID 16713569]; RGS7 [PMID 17474147]; AFF2 [PMID 17474147]; ABL1 [PMID 17474147]; RYR1 [PMID 17474147]; RRAS [PMID 17474147]; DUSP15 [PMID 17474147]; TRPC3 (Y2H) [PMID 15744307]; SHC1 [PMID 10652211]; SH3BP2 [PMID 15345594]; CKAP5 [PMID 17474147]
Interacts with: AIRE [PMID 17474147]; KIT (IP) [PMID 11071635, 16129412, 16713569]; PHACTR2 [PMID 17474147]; SOS2 [PMID 10940929, 17474147]; SOS1 (IP) [PMID 10913276, 12084069, 16713569, 17474147]; JAK2 [PMID 17474147]; MAP4K1 [PMID 17474147]; ADNP [PMID 17474147]; LIG3 [PMID 17474147]; SRC (IP) [PMID 16713569, 18594017]; SLC23A1 [PMID 17474147]; SNX7 [PMID 17474147]; SNX17 [PMID 17474147]; EXTL3 [PMID 17474147]; DTNBP1 [PMID 17474147]; MAP4 [PMID 17474147]; EPO [PMID 17474147]; ARHGEF11 [PMID 17474147]; ASAP2 [PMID 17474147]; MEPE [PMID 17474147]; DLGAP1 [PMID 17474147]; PITPNA [PMID 7761838]; ASAP1 [PMID 17474147]; GHR [PMID 17474147]; GAB1 [PMID 8596638]
Interacts with: FLNB [PMID 17474147]; DLGAP3 [PMID 17474147]; DLX4 [PMID 17474147]; ID4 [PMID 17474147]; GRB2 (IP) [PMID 7629168, 16713569]